Reaction: 1,2-Diacyl-sn-glycerol(16:1(9Z)/14:0) + Phosphatidylcholine(22:6(4Z,7Z,10Z,13Z,16Z,19Z)/16:1(9Z)) = 1-22:6(4Z,7Z,10Z,13Z,16Z,19Z)-2-lysophosphatidylcholine + Triacylglycerol (16:1(9Z)/14:0/16:1(9Z))
Not balanced or not checked.
Compounds:
- 1,2-Diacyl-sn-glycerol(16:1(9Z)/14:0) (MNXM1091519; biggM:12dgr1619Z140)
- Phosphatidylcholine(22:6(4Z,7Z,10Z,13Z,16Z,19Z)/16:1(9Z)) (MNXM1093811; biggM:pc226n31619Z)
- 1-22:6(4Z,7Z,10Z,13Z,16Z,19Z)-2-lysophosphatidylcholine (MNXM1091655; biggM:1agpc226)
- Triacylglycerol (16:1(9Z)/14:0/16:1(9Z)) (MNXM1094187; biggM:tag1619Z1401619Z)

The same reaction in each source database:
- BiGG: 1-22:6(4Z,7Z,10Z,13Z,16Z,19Z)-2-lysophosphatidylcholine + Triacylglycerol (16:1(9Z)/14:0/16:1(9Z)) = 1,2-Diacyl-sn-glycerol(16:1(9Z)/14:0) + Phosphatidylcholine(22:6(4Z,7Z,10Z,13Z,16Z,19Z)/16:1(9Z))

Names: Phospholipid: diacylglycerol acyltransferase (16:1(9Z)/14:0/16:1(9Z))

Source identifiers: BiGG PLDAGAT_HDE_MYRS_HDE_PC_7_c
MetaNetX MNXR161426
